MNXR204401: reaction in the MetaNetX namespace

Reaction: CDP-diacylglycerol(2-) [side 1] = CDP-diacylglycerol(2-) [side 2]
Mass and charge balanced. Transport between compartments.
Compounds:
- CDP-diacylglycerol(2-) (MNXM1563927; vmhM:cdpdag_hs), C14H17N3O15P2*2, charge -2, SMILES [*]C(=O)OC[C@H](COP(=O)([O-])OP(=O)([O-])OC[C@H]1O[C@@H](N2C=CC(N)=NC2=O)[C@H](O)[C@@H]1O)OC([*])=O

The same reaction in each source database:
- VMH CDPDAGtm: CDP-diacylglycerol(2-) [cytosol] => CDP-diacylglycerol(2-) [mitochondrion]
- VMH HMR_0612: CDP-diacylglycerol(2-) [lysosome] => CDP-diacylglycerol(2-) [endoplasmic reticulum]
